Hpgds, hematopoietic prostaglandin D synthase (Mus musculus)
============================================================

Lipid-related gene in the LIPID MAPS Proteome Database (LMP002797). Gene ID 54486. UniProt Q9JHF7.

Synonyms: H-PGDS; Ptgds2
Alternate names: hematopoietic prostaglandin D synthase; GST class-sigma; glutathione S-transferase; prostaglandin-H2 D-isomerase; glutathione-dependent PGD synthase; glutathione-dependent PGD synthetase; prostaglandin D2 synthase 2, hematopoietic; glutathione-requiring prostaglandin D synthase
Map Location: 6 6 D-E
EC Number: 5.3.99.2
Catalytic Activity: (5Z,13E,15S)-9-alpha,11-alpha-epidioxy-15- hydroxyprosta-5,13-dienoate = (5Z,13E,15S)-9-alpha,15-dihydroxy- 11-oxoprosta-5,13-dienoate. {ECO:0000269 PubMed:10824118}.
Catalytic Activity: RX + glutathione = HX + R-S-glutathione. {ECO:0000269 PubMed:10824118}.
Cofactor: Name=glutathione; Xref=ChEBI:CHEBI:57925; Evidence={ECO:0000269 PubMed:10824118}; Note=Glutathione is required for the prostaglandin D synthase activity. {ECO:0000269 PubMed:10824118};
Function: Bifunctional enzyme which catalyzes both the conversion of PGH2 to PGD2, a prostaglandin involved in smooth muscle contraction/relaxation and a potent inhibitor of platelet aggregation, and the conjugation of glutathione with a wide range of aryl halides and organic isothiocyanates. Also exhibits low glutathione-peroxidase activity. {ECO:0000269 PubMed:10824118, ECO:0000269 PubMed:16547010}.
Similarity: Belongs to the GST superfamily. Sigma family. {ECO:0000305}.
Similarity: Contains 1 GST C-terminal domain. {ECO:0000305}.
Similarity: Contains 1 GST N-terminal domain. {ECO:0000305}.
Subcellular Location: Cytoplasm.
Subunit: Homodimer. {ECO:0000250}.
Tissue Specificity: Expressed in skin and oviduct. {ECO:0000269 PubMed:10824118}.
KEGG pathways: Arachidonic acid metabolism; Metabolic pathways
BioCyc pathways: biosynthesis of prostaglandins
Reactome pathways: Synthesis of Prostaglandins (PG) and Thromboxanes (TX)
GO function: calcium ion binding (ISS); glutathione transferase activity (ISO); magnesium ion binding (ISS); prostaglandin-D synthase activity (IDA)
GO process: prostaglandin biosynthetic process (IEA); prostaglandin metabolic process (IDA)
GO component: cytoplasm (IEA)
Domains: Glutathione S-transferase, C-terminal; Glutathione S-transferase, C-terminal-like; Glutathione S-transferase, N-terminal; Thioredoxin-like fold